3-Carbamoyl-2-phenylpropionaldehyde <=> 4-Hydroxy-5-phenyltetrahydro-1,3-oxazin-2-one
KEGG reaction R08309

Equation:
3-Carbamoyl-2-phenylpropionaldehyde <=> 4-Hydroxy-5-phenyltetrahydro-1,3-oxazin-2-one

Compounds:
  3-Carbamoyl-2-phenylpropionaldehyde (C16587, C10H11NO3)
  4-Hydroxy-5-phenyltetrahydro-1,3-oxazin-2-one (C16595, C10H11NO3)

Substrate-product pairs:
  3-Carbamoyl-2-phenylpropionaldehyde / 4-Hydroxy-5-phenyltetrahydro-1,3-oxazin-2-one (RC02271)

Pathways:
  Drug metabolism - cytochrome P450 (map00982)

Comment:
  equilibrium
